chelerythrine
organism not stated, Comparative Toxicogenomics Database, MeSH C016299

Chelerythrine affects the folding of protein:
- APP (PMID 33098838)

Effects on cell and tissue processes:
- chelerythrine inhibits the reaction [AGT protein results in increased apoptotic process], in Lung, Epithelial Cells, Cells, Cultured (PMID 11880296)
- chelerythrine results in increased negative regulation of protein kinase C signaling (PMID 28322340)
- chelerythrine inhibits the reaction [AGT protein results in increased vasoconstriction], in Kidney (PMID 8764313)
